# 3-dehydro-4-phospho-L-erythronate carboxy-lyase
KEGG reaction R11716

Equation:
3-Dehydro-4-phospho-L-erythronate <=> Glycerone phosphate + CO2

Compounds:
  CO2 (C00011, CO2)
  Glycerone phosphate (C00111, C3H7O6P)
  3-Dehydro-4-phospho-L-erythronate (C21611, C4H7O8P)

Substrate-product pairs:
  Glycerone phosphate / 3-Dehydro-4-phospho-L-erythronate (RC01721)

Enzymes:
  3-dehydro-4-phosphotetronate decarboxylase (EC 4.1.1.104)

Orthologs:
  3-dehydro-4-phosphotetronate decarboxylase (otnC, K22130): E. coli ygbL

Cross-references:
  RHEA: 52407
